caiB, crotonobetainyl CoA:carnitine CoA transferase (Escherichia coli K-12)

Lipid-related gene in the LIPID MAPS Proteome Database (LMP007608). Gene ID 948997. UniProt P31572.

Synonyms: ECK0039; JW0037; yaaN
Summary: Uses gamma-butyrobetainyl-CoA as co-factor. [More information is available at EcoGene: EG11559]. The crystal structure of CaiB has been solved and shows that two monomers form an interlaced dimer . [More information is available at EcoCyc: EG11559].
Catalytic Activity: (E)-4-(trimethylammonio)but-2-enoyl-CoA + L- carnitine = (E)-4-(trimethylammonio)but-2-enoate + L-carnitinyl- CoA.
Catalytic Activity: 4-trimethylammoniobutanoyl-CoA + L-carnitine = 4-trimethylammoniobutanoate + L-carnitinyl-CoA.
Function: Catalyzes the reversible transfer of the CoA moiety from gamma-butyrobetainyl-CoA to L-carnitine to generate L-carnitinyl- CoA and gamma-butyrobetaine. Is also able to catalyze the reversible transfer of the CoA moiety from gamma-butyrobetainyl- CoA or L-carnitinyl-CoA to crotonobetaine to generate crotonobetainyl-CoA. {ECO:0000269 PubMed:11551212}.
Induction: By L-carnitine or crotonobetaine.
Pathway: Amine and polyamine metabolism; carnitine metabolism.
Similarity: Belongs to the CaiB/BaiF CoA-transferase family. {ECO:0000305}.
Subcellular Location: Cytoplasm.
Subunit: Homodimer. {ECO:0000269 PubMed:15518548}.
BioCyc pathways: carnitine degradation I
GO function: carnitine dehydratase activity (EXP)
GO process: FCoA-transferase activity (IEA); carnitine catabolic process (EXP)
GO component: cytoplasm (IEA)
Domains: CoA-Trfase_fam_III_CaiB; CoA-transferase family III; CoA-transferase family III domain